Negative regulation of NF-kappaB signal transduction via STAT3 by CHRNA7 in macrophages (Human).
GO-CAM causal activity model. Organism: Homo sapiens, Mus musculus.
Gene products: CHRNA7, IKBKB, NFKB1, NFKBIA, RELA, STAT3, TLR4

Steps, upstream to downstream:
1. transmembrane signaling receptor activity, enabled by CHRNA7 [PMID 16968406]
   occurs in: plasma membrane (part of macrophage) [PMID 16968406]
   part of: negative regulation of canonical NF-kappaB signal transduction (part of negative regulation of cytokine production involved in inflammatory response) [PMID 16968406]
   small-molecule activator (+): choline
   indirectly positively regulates (+) step 2 (STAT3 protein sequestering activity) [PMID 16968406]
2. protein sequestering activity, enabled by STAT3 [GO_REF:0000024]
   input: NFKBIA [GO_REF:0000024]
   occurs in: cytoplasm (part of macrophage) [GO_REF:0000024]
   part of: negative regulation of canonical NF-kappaB signal transduction (part of negative regulation of cytokine production involved in inflammatory response) [GO_REF:0000024]
   directly negatively regulates (-) step 7 (NFKB1 DNA-binding transcription factor activity) [GO_REF:0000024]
3. signaling receptor activity, enabled by TLR4 [PMID 15618008]
   occurs in: plasma membrane (part of macrophage) [PMID 11274165]
   part of: positive regulation of canonical NF-kappaB signal transduction (part of positive regulation of cytokine production involved in inflammatory response) [GO_REF:0000024]
   small-molecule activator (+): liposaccharide
   indirectly positively regulates (+) step 4 (IKBKB IkappaB kinase activity) [PMID 15618008]
4. IkappaB kinase activity, enabled by IKBKB [PMID 9346484]
   input: NFKBIA [PMID 9346484]
   occurs in: cytoplasm [PMID 9804806]
   part of: canonical NF-kappaB signal transduction (part of negative regulation of cytokine production involved in inflammatory response) [PMID 9346484]
   directly negatively regulates (-) step 5 (NFKBIA protein sequestering activity) [PMID 9346484]
5. protein sequestering activity, enabled by NFKBIA [PMID 1493333]
   input: RELA [PMID 1493333]; NFKB1 [PMID 1493333]
   occurs in: cytoplasm [PMID 1493333]
   part of: canonical NF-kappaB signal transduction (part of negative regulation of cytokine production involved in inflammatory response) [PMID 25038658]
   directly negatively regulates (-) step 7 (NFKB1 DNA-binding transcription factor activity) [PMID 1493333]; step 6 (RELA DNA-binding transcription factor activity) [PMID 1493333]
6. DNA-binding transcription factor activity, enabled by RELA [PMID 12048232]
   occurs in: chromatin [PMID 8413223]
   part of: canonical NF-kappaB signal transduction (part of negative regulation of cytokine production involved in inflammatory response) [PMID 1406630]
7. DNA-binding transcription factor activity, enabled by NFKB1 [PMID 17426251]
   occurs in: chromatin [PMID 8413223]
   part of: canonical NF-kappaB signal transduction (part of negative regulation of cytokine production involved in inflammatory response) [PMID 34721373]